POTEH (Homo sapiens): relations recorded in Comparative Toxicogenomics Database

POTEH is affected by aflatoxin B1 [PMID 27153756]; amiodarone [PMID 19774075]; benzo[a]pyrene [PMID 27901495]; calcitriol [PMID 21592394]; testosterone [PMID 21592394].